OptFlux repository model iYali4: Transport, Golgi
Organism: Yarrowia lipolytica CLIB122
5 reactions.

reaction | equation | compartment | EC | gene rule | PMID
1701: complex sphingolipid transport | complex sphingolipid [Golgi] ⇌ complex sphingolipid [cytoplasm] | several | - | - | -
1801: GDP transport | GDP_C10H15N5O11P2 [Golgi] ⇌ GDP_C10H15N5O11P2 [cytoplasm] | several | - | - | -
1803: GDP-alpha-D-mannose transport | GDP-alpha-D-mannose_C16H23N5O16P2 [cytoplasm] ⇌ GDP-alpha-D-mannose_C16H23N5O16P2 [Golgi] | several | - | - | -
1826: H+ diffusion | H+_p+1 [cytoplasm] ⇌ H+_p+1 [Golgi] | several | - | - | -
2095: water diffusion | H2O_H2O [cytoplasm] ⇌ H2O_H2O [Golgi] | several | - | - | -